Ppp2cb: innate immunity interactions
Curated in InnateDB. Organism: Mus musculus.

- Mapk14 physically associates with Ppp2cb (physical association; Mapk14 DNA). anti bait coimmunoprecipitation, mast cell, mast cell line, PMID 15316034